Type 3 Innate Lymphoid Cells as Regulators of the Host-Pathogen Interaction
Type 3 Innate Lymphoid Cells as Regulators of the Host-Pathogen Interaction. Ana Valle-Noguera, et al. Front Immunol. 2021;12:748851. PMC8511434, F6

Role of ILC3s in the response against C. rodentium. Vasoactive intestinal peptide (VIP), released by neurons in lymphoid patches in close contact with CCR6+ ILC3s, inhibits their IL-22 secretion. Simultaneously, ILC3s have a negative intrinsic modulation, expressing both RANK and RANKL, which suppresses the induction of IL-22 and IL-17. Susceptibility to C. rodentium infection is caused by these inhibitory mechanisms. The interaction between CCR6+ ILC3 and TfH cells through MHC-II in the mesenteric lymph nodes limits the TfH responses as well as pathogen specific-IgA. Simultaneously, ILC3s expression of TL1A receptor DR3 confers protection against C. rodentium. SCFAs produced by the commensal microbiota from dietary fibers increase IL-22 secretion in ILC3s via the FFAR2/FFAR3-AKT/mTOR/STAT3 molecular pathway, thus contributing to the elimination of the infection. Moreover, ILC3-derived GM-CSF production can improve antimicrobial responses by increasing the expression of IL-1β and MHC-II in macrophages (M1-like macrophages). Furthermore, Vitamins D and A in the diet increase ILC3’s synthesis of IL-22, which protects against C. rodentium; vitamin A’s molecular mechanism is via HIC (Hypermethylated in cancer 1).

Automatic matches of the figure's words to Homo sapiens gene names (unchecked): VIPR2, VIP, CCR6, STAT3, MTOR, IL1B, VIT, VDR
